MNXR192400: reaction in the MetaNetX namespace

Reaction: 1-aminopropan-2-ol (MNXM1107675) + ATP (MNXM3) = (R)-1-aminopropan-2-yl phosphate (MNXM1697) + ADP (MNXM40333)
Mass and charge balanced.
Compounds:
- 1-aminopropan-2-ol (MNXM1107675; chebi:19030), C3H9NO, charge 0, SMILES CC(O)CN
- ATP (MNXM3; chebi:30616), C10H12N5O13P3, charge -4, SMILES NC1=NC=NC2=C1N=CN2[C@@H]1O[C@H](COP(=O)([O-])OP(=O)([O-])OP(=O)([O-])[O-])[C@@H](O)[C@H]1O
- (R)-1-aminopropan-2-yl phosphate (MNXM1697; chebi:58563), C3H9NO4P, charge -1, SMILES C[C@H](C[NH3+])OP(=O)([O-])[O-]
- ADP (MNXM40333; chebi:456216), C10H12N5O10P2, charge -3, SMILES NC1=NC=NC2=C1N=CN2[C@@H]1O[C@H](COP(=O)([O-])OP(=O)([O-])[O-])[C@@H](O)[C@H]1O

The same reaction in each source database:
- BiGG APPLP: ADP C10H12N5O10P2 + H+ + D-1-Aminopropan-2-ol O-phosphate = 1-Aminopropan-2-ol + ATP C10H12N5O13P3
